thiamine diphosphate biosynthesis IV (eukaryotes)

Organisms with evidence: Escherichia coli str. K-12 substr. MG1655, Arabidopsis thaliana, Saccharomyces cerevisiae, Bacillus subtilis subsp. subtilis str. 168
Source: MetaCyc

Reaction steps:
1. 4-methyl-5-(2-phosphooxyethyl)thiazole + 4-amino-2-methyl-5-(diphosphooxymethyl)pyrimidine + H+ => thiamine phosphate + diphosphate (EC 2.5.1.3; THI-P-SYN-RXN)
   enzyme: thiamine phosphate synthase [Escherichia coli], encoded by thiE (b3993); cofactors: Mg2+; inhibited by ATP, Nω-phosphocreatine, ADP, diphosphate, phosphoenolpyruvate, acetyl phosphate, CTP, UTP, GTP; located in cytosol
   enzyme: thiamine monophosphate pyrophosphorylase [Arabidopsis thaliana], encoded by TH1 (At1g22940)
   enzyme: TMP diphosphorylase [Saccharomyces cerevisiae], encoded by THI6 (YPL214C); inhibited by p-chloromercuribenzoate
   enzyme: thiamine-phosphate diphosphorylase [Bacillus subtilis], encoded by thiE (BSU38290)
2. thiamine phosphate + H2O => thiamine + phosphate (EC 3.1.3.100; RXNQT-4191)
   enzyme: thiamine phosphate phosphatase [Arabidopsis thaliana], encoded by TH2 (At5g32470); located in cytosol
   enzyme: thiamin phosphate phosphatase [Arabidopsis thaliana], encoded by AT4G29530 (At4g29530)
   enzyme: thiamine monophosphate phosphatase, gene not recorded
   enzyme: acid phosphatase, encoded by rsgA
3. thiamine + ATP => H+ + thiamine diphosphate + AMP (EC 2.7.6.2; THIAMIN-PYROPHOSPHOKINASE-RXN)
   enzyme: thiamine pyrophosphokinase, gene not recorded
   enzyme: thiamine pyrophosphokinase [Saccharomyces cerevisiae], encoded by THI80 (YOR143C)
   enzyme: thiamine pyrophosphokinase [Bacillus subtilis], encoded by thiN (BSU15800)
   enzyme: thiamine pyrophosphokinase [Arabidopsis thaliana], encoded by TPK2 (At2g44750), TPK1 (At1g02880)
   enzyme: thiamine diphosphokinase, encoded by thiN

Genes (10): thiE, TH1, THI6, TH2, AT4G29530, rsgA, THI80, thiN, TPK2, TPK1

Identifier: PWY-6908
Synonyms: thiamin diphosphate biosynthesis IV (eukaryotes); vitamin B1 biosynthesis IV (eukaryotes); thiamine diphosphate biosynthesis (plants)
Pathway class: Thiamine Diphosphate Biosynthesis
Part of: thiamine phosphate formation from pyrithiamine and oxythiamine (yeast); superpathway of thiamine diphosphate biosynthesis III (eukaryotes)
Linked pathways: 4-amino-2-methyl-5-(diphosphooxymethyl)pyrimidine -> 4-amino-2-methyl-5-diphosphomethylpyrimidine biosynthesis II; 4-methyl-5-(2-phosphooxyethyl)thiazole -> thiazole component of thiamine diphosphate biosynthesis III
Expected taxonomic range: Fungi; Alveolata; Viridiplantae
